Hypothetical scheme of the regulatory network underlying miR-19b targeted TSLP
The Potential Inhibitory Effects of miR-19b on Ocular Inflammation are Mediated Upstream of the JAK/STAT Pathway in a Murine Model of Allergic Conjunctivitis. Chen Guo, et al. Invest Ophthalmol Vis Sci. 2020 Mar;61(3):8. PMC7401772, F6

Hypothetical scheme of the regulatory network underlying miR-19b targeted TSLP. miR-19b is essential in downregulating TSLP and could be stimulated to allergens on the ocular interface of epithelial cells and DCs. Under AC, TSLP elevation induces activation of the JAK/STAT3 pathway in DCs, which leads to surface expression of OX40L and increased expression of TSLP. These effects render DCs in an active and mature form. Subsequently, active DCs promote differentiation of Th2 cells to initiate and magnify the inflammatory response.

Automatic matches of the figure's words to Homo sapiens gene names (unchecked): TSLP, IL4, JAK2
